Organism: Macaca mulatta
Source: iPTMnet
Note: the organism is that of the substrates

Substrates (phosphorylation sites) (1):
- AANAT (aralkylamine N-acetyltransferase): T28 (UniProt); PMID 12364461

Enzyme: PKA
